p53 activates G1 checkpoint following DNA damage by doxorubicin during transient mitotic arrest
p53 activates G1 checkpoint following DNA damage by doxorubicin during transient mitotic arrest. Sun-Yi Hyun, et al. Oncotarget. 2015 Mar 10;6(7):4804-4815. PMC4467116, F7

When DNA damage stresses occur in middle of the mitosis, ATM-Chk1 pathway is activated and Plk1 is dephosphorylated by PP2A and other phosphatases within 6 hours from release into fresh media [, ]. Then, cells fail to finish-up cytokinesis, progress into interphase with 4N-DNA contents, and initiate S-phase by pre-RC formation. Although normal cells are ready to initiate DNA replication with pre-RC assembly and activation of Cdk2 under the severe DNA damage condition, these cells are blocked in DNA replication due to activation of G1-S checkpoint, and finally are removed by induction of apoptosis within 24h. However, in the case of p53-inactive or null cells, although DNA damage remains in cells, they go through G1 phase with damage, and undergo re-replication within 24 hours of incubation for recovery. Since then, cells might be adapted in multiploidy, and destined to be a cancer.
